Reaction: H(+) [side 1] + ADP [side 1] + glycyl-DL-phenylalanine [side 1] + phosphate [side 1] = ATP [side 1] + glycyl-DL-phenylalanine [side 2] + H2O [side 1]
Mass and charge balanced. Transport between compartments.
Compounds:
- H(+) (MNXM1; mnx:PROTON), H, charge 1, SMILES [H+]
- ADP (MNXM40333; chebi:456216), C10H12N5O10P2, charge -3, SMILES NC1=NC=NC2=C1N=CN2[C@@H]1O[C@H](COP(=O)([O-])OP(=O)([O-])[O-])[C@@H](O)[C@H]1O
- glycyl-DL-phenylalanine (MNXM739788; chebi:137014), C11H14N2O3, charge 0, SMILES NCC(=O)NC(CC1=CC=CC=C1)C(=O)O
- phosphate (MNXM9; chebi:43474), HO4P, charge -2, SMILES [H]OP(=O)([O-])[O-]
- ATP (MNXM3; chebi:30616), C10H12N5O13P3, charge -4, SMILES NC1=NC=NC2=C1N=CN2[C@@H]1O[C@H](COP(=O)([O-])OP(=O)([O-])OP(=O)([O-])[O-])[C@@H](O)[C@H]1O
- H2O (WATER; mnx:WATER), H2O, charge 0, SMILES [H]O[H]

The same reaction in each source database:
- BiGG: ADP C10H12N5O10P2 [cytosol] + H+ [cytosol] + Phosphate [cytosol] + Glycylphenylalanine [cytosol] = ATP C10H12N5O13P3 [cytosol] + H2O H2O [cytosol] + Glycylphenylalanine [periplasm]
- VMH: Water [cytosol] + ATP [cytosol] + Glycylphenylalanine [extracellular] => h [cytosol] + ADP [cytosol] + hydrogenphosphate [cytosol] + Glycylphenylalanine [cytosol]
- VMH: Water [cytosol] + ATP [cytosol] + Glycylphenylalanine [periplasm] => h [cytosol] + ADP [cytosol] + hydrogenphosphate [cytosol] + Glycylphenylalanine [cytosol]

Names: L Glycinilphenylalanin Gly Phe transport via ABC system periplasm

Source identifiers: BiGG GLYPHEabcpp, VMH GLYPHEabc, VMH GLYPHEabcpp
MetaNetX MNXR157882
